HQ840721 | Pier_00010 | 1 | 600 | + | putative transcriptional regulator(fragment) | pieR | | 4.1 transcriptional regulator |
HQ840721 | Pier_00020 | 1152 | 8837 | + | polyketide synthase | pieA1 | | 1.1 PKS |
HQ840721 | Pier_00030 | 8883 | 19019 | + | polyketide synthase | pieA2 | | 1.1 PKS |
HQ840721 | Pier_00040 | 19078 | 23544 | + | polyketide synthase | pieA3 | | 1.1 PKS |
HQ840721 | Pier_00045 | 22172 | 24253 | + | polyketide synthase | pieA3 | | 1.1 PKS |
HQ840721 | Pier_00050 | 24302 | 30808 | + | polyketide synthase | pieA4 | | 1.1 PKS |
HQ840721 | Pier_00060 | 30858 | 36479 | + | polyketide synthase | pieA5 | | 1.1 PKS |
HQ840721 | Pier_00070 | 36391 | 43626 | + | polyketide synthase | pieA6 | | 1.1 PKS |
HQ840721 | Pier_00080 | 43672 | 44358 | + | putative O-methyltransferase | pieB1 | | 3.2 modification methylation |
HQ840721 | Pier_00090 | 44470 | 44982 | + | hypothetical protein | pieC | | 5.3 uncharacterized protein (biosynthesis involved) |
HQ840721 | Pier_00100 | 45028 | 46869 | + | putative amide synthetase | pieD | | 3.4 other modification |
HQ840721 | Pier_00110 | 46881 | 47654 | + | putative O-methyltransferase | pieB2 | C-4' | 3.2 modification methylation |
HQ840721 | Pier_00120 | 47657 | 49420 | + | putative hydroxylase | pieE | C-4' | 3.1 modification hydroxylation | biosynthetic gene cluster (DoBISCUIT)

Organism: Streptomyces piomogenus

Genes, in cluster order
- pieA3 (Pier_00040, HQ840721 19078-23544, +): polyketide synthase. 1.1 PKS
  note: PKS
  modules and substrates: 4
  domain order (lower case is inactive): KS - AT - DH
  PMID 22365607: Elucidation of Piericidin A1 biosynthetic locus revealed a thioesterase-dependent mechanism of alpha-pyridone ring formation. (Chem Biol. , 2012) Curator's comment: Piericidin A1生合成gene clusterの報告。 PieA3: Modular PKS (KS-ATa-DH-KR-ACP) ATa = malonyl-CoAに特異的なAT module 4 (KS, AT, DH, KR, ACP) InterProではKR, ACP domainがヒットしておらず、ATのhit領域も短い。
- pieA3 (Pier_00045, HQ840721 22172-24253, +): polyketide synthase. 1.1 PKS
  modules and substrates: 4
  domain order (lower case is inactive): KR - ACP
  PMID 22365607: Elucidation of Piericidin A1 biosynthetic locus revealed a thioesterase-dependent mechanism of alpha-pyridone ring formation. (Chem Biol. , 2012) Curator's comment: Piericidin A1生合成gene clusterの報告。 PieA3: Modular PKS (KS-ATa-DH-KR-ACP) ATa = malonyl-CoAに特異的なAT module 4 (KS, AT, DH, KR, ACP)
- pieA4 (Pier_00050, HQ840721 24302-30808, +): polyketide synthase. 1.1 PKS
  note: PKS
  modules and substrates: 5 methylmalonyl-CoA
  domain order (lower case is inactive): KS - AT - DH - ER - KR - ACP
  PMID 22365607: Elucidation of Piericidin A1 biosynthetic locus revealed a thioesterase-dependent mechanism of alpha-pyridone ring formation. (Chem Biol. , 2012) Curator's comment: Piericidin A1生合成gene clusterの報告。 PieA4: Modular PKS (KS-ATp-DH-ER-KR-ACP) ATp = methylmalonyl-CoAに特異的なAT module 5 (KS, AT, DH, ER, KR, ACP) 17kb fragment(pieA4-B2)を置換したmutantは、Piericidin A1の産生を完全に廃止した。
- pieA5 (Pier_00060, HQ840721 30858-36479, +): polyketide synthase. 1.1 PKS
  note: PKS
  modules and substrates: 6 malonyl-CoA
  domain order (lower case is inactive): KS - AT - DH - KR - ACP
  PMID 22365607: Elucidation of Piericidin A1 biosynthetic locus revealed a thioesterase-dependent mechanism of alpha-pyridone ring formation. (Chem Biol. , 2012) Curator's comment: Piericidin A1生合成gene clusterの報告。 PieA5: Modular PKS (KS-ATa-DH-KR-ACP) ATa = malonyl-CoAに特異的なAT module 6 (KS, AT, DH, KR, ACP) 17kb fragment(pieA4-B2)を置換したmutantは、Piericidin A1の産生を完全に廃止した。
- pieA6 (Pier_00070, HQ840721 36391-43626, +): polyketide synthase. 1.1 PKS
  note: PKS
  modules and substrates: 7 methylmalonyl-CoA; 8 malonyl-CoA
  domain order (lower case is inactive): KS - AT - ACP - KS - AT - ACP - TE
  PMID 22365607: Elucidation of Piericidin A1 biosynthetic locus revealed a thioesterase-dependent mechanism of alpha-pyridone ring formation. (Chem Biol. , 2012) Curator's comment: Piericidin A1生合成gene clusterの報告。 PieA6: Modular PKS (KS-ATp-ACP-KS-ATa-ACP-TE) ATa = malonyl-CoAに特異的なAT ATp = methylmalonyl-CoAに特異的なAT module 7 (KS, AT, ACP) module 8 (KS, AT, ACP, TE) 17kb fragment(pieA4-B2)を置換したmutantは、Piericidin A1の産生を完全に廃止した。 mutant module 8-TE0(S148A)ではshunt産物としてalpha-pyrone産物が形成されるが、wild-type TE domainを持つmodule 8ではほとんどない。したがって、TE domainはPieA由来beta, delta-diketo thioesterを効率的に加水分解することにより、shunt産物のようなpyronesの形成を基本的に妨げる。 pikromycin TEでmacrolactone形成を方向付ける親水性バリア領域での側鎖Gln183は、Pie TEでは疎水性のLeu107によって置換されているので、その機能性が減っているかもしれない。 macrolactone形成TEと加水分解性TEの機能的な違いは、相対的に限定された基質容器のせいであると提唱されており、Pie TEでも同ケースかもしれない。
- pieB1 (Pier_00080, HQ840721 43672-44358, +): putative O-methyltransferase. 3.2 modification methylation; EC 2.1.1.-
  note: methyltransferase
  PMID 22365607: Elucidation of Piericidin A1 biosynthetic locus revealed a thioesterase-dependent mechanism of alpha-pyridone ring formation. (Chem Biol. , 2012) Curator's comment: Piericidin A1生合成gene clusterの報告。 PieB1: Methyltransferase homolog: O-methyl transferase [Streptomyces thioluteus] 17kb fragment(pieA4-B2)を置換したdeletion mutantはPiericidin A1の産生を完全に廃止した。 配列解析から、2つのO-methyltransferase PieB1, PieB2がPiericidin A1のtailoringに関与するとしている。 Related Reference ACC Q70KH3 NITE Aureo_00090 PmId PMID 16292785: Dissection of the late steps in aureothin biosynthesis. (Chembiochem. , 2006) Curator's comment: Blast id58% Streptomyces thioluteus_aurI O-methyl transferase Aureothin生合成遺伝子 不活化、相補、生物変換実験により、furan環形成に先立って、最後から2番目の生合成ステップとしてgamma-pyrone methylationが起こることがわかっている。 また、AurI がO-methyltransferaseとして同定され、aureothin polyketide前駆体にmethionine由来methyl unitを位置特異的に導入し、methyl化されたgamma-pyrone環を得る。 ACC Q2P9Z9 NITE Stref_00160 PmId PMID 16751529: Isolation, characterization, and heterologous expression of the biosynthesis gene cluster for the antitumor anthracycline steffimycin. (Appl Environ Microbiol. , 2006) Curator's comment: Blast id38% Streptomyces steffisburgensis_stfMI O-methyl transferase Steffimycin生合成遺伝子 stfMIが不完全だと2-hydroxy基のO-methylationがされていない化合物が検出される。 ACC Q9KHK8 NITE Enter_00070 PmId PMID 11893195: Mutational analysis of the enterocin favorskii biosynthetic rearrangement. (Org Lett. , 2002) PMID 15505225: EncM, a versatile enterocin biosynthetic enzyme involved in Favorskii oxida
- pieC (Pier_00090, HQ840721 44470-44982, +): hypothetical protein. 5.3 uncharacterized protein (biosynthesis involved)
  note: hypothetical protein
  PMID 22365607: Elucidation of Piericidin A1 biosynthetic locus revealed a thioesterase-dependent mechanism of alpha-pyridone ring formation. (Chem Biol. , 2012) Curator's comment: [PMID:22365607] Piericidin A1生合成gene clusterの報告。 PieC: Hypothetical protein homolog: Hypothetical protein RER_46650 [Rhodococcus erythropolis PR4] PieC, PieDはalpha-pyridone環形成におそらく関与する。 PieCはSRPBCC superfamilyに属する。このsuperfamilyにはtetracenomycin生合成でのpolyketide cyclase TcmF2が含まれることから、PieCとの相同性は26%しかないが、alpha-pyridone環の環化を担う酵素としてPieCを仮に割り当てた。 この提唱を確認するため、pieC欠損株を作製。この株はPiericidin A1の力価がwild株の約35-50%に低下したことから、PieCはPiericidin A1生合成には必須ではない、もしくは、その機能が他の内因性のcyclasesにより相補されるのかもしれない。 この結果は提唱に矛盾せず、alpha-pyridone環化は末端carboxylic acidのamidation後に自発的に起こりうるが、PieCの存在がこの反応率を増やし、Piericidin A1のもっと効率的な産生を促進するかもしれない。
- pieD (Pier_00100, HQ840721 45028-46869, +): putative amide synthetase. 3.4 other modification
  note: asparagine synthase
  PMID 22365607: Elucidation of Piericidin A1 biosynthetic locus revealed a thioesterase-dependent mechanism of alpha-pyridone ring formation. (Chem Biol. , 2012) Curator's comment: Piericidin A1生合成gene clusterの報告。 PieD: Asparagine synthase homolog: Asparagine synthase [Saccharopolyspora erythraea NRRL 2338] PieC, PieDはalpha-pyridone環形成におそらく関与する。 pieD不活性化株はPiericidin A1産生を完全に消失。中間体として予測された線状carboxylic acidも、その不安定さのためか検出されなかった。 異種性発現で可溶性のPieDを得ることができなかったため、PieDによるcarboxylic acidのamidationはin vitroで証明されていないが、class II glutamine amidotransferasesへの相同性と、Pie TE domainの加水分解的役割から、carboxylic acidがPieDの基質だと推測された。 PieDはTE domainによって加水分解、放出された線状polyketide中間体の末端カルボキシル基のamidationを触媒すると提案している。 Related Reference ACC Q3S8R1 NITE Oxtet_00050 PmId PMID 16597959: Engineered biosynthesis of a novel amidated polyketide, using the malonamyl-specific initiation module from the oxytetracycline polyketide synthase. (Appl Environ Microbiol. , 2006) PMID 21622525: Genetic characterization of enzymes involved in the priming steps of oxytetracycline biosynthesis in Streptomyces rimosus. (Microbiology. , 2011) Curator's comment: Blast id54% Streptomyces rimosus_oxyD OxyD --- [PMID:16597959](2006) tetracyclines生合成はユニークなmalonamate starter unitでprimeされる。 amidated polykeidesの生合成にはoxy minimal PKS + oxyDで必要十分であることを異種性発現で確認。 OxyDはmalonyl-CoA or malonyl-ACPをamidateしてmalonamyl-CoA or malonamyl-ACPを得て、それから鎖伸長のためのoxy KS-CLFをprimeすると考えられている。 --- [PMID:21622525](2011) malonamate-primed oxytetracycline (OTC)の代わりにacetate-p
- pieB2 (Pier_00110, HQ840721 46881-47654, +): putative O-methyltransferase. C-4'; 3.2 modification methylation; EC 2.1.1.-
  note: methyltransferase
  PMID 22365607: Elucidation of Piericidin A1 biosynthetic locus revealed a thioesterase-dependent mechanism of alpha-pyridone ring formation. (Chem Biol. , 2012) Curator's comment: Piericidin A1生合成gene clusterの報告。 PieB2: Methyltransferase homolog: Methyltransferase [Stigmatella aurantiaca] 配列解析から、2つのO-methyltransferase PieB1, PieB2がPiericidin A1のtailoringに関与するとしている。 17kb fragment(pieA4-B2)を置換したdeletion mutantはPiericidin A1の産生を完全に廃止した。 Related Reference ACC W0C915 PmId Curator's comment: Blast id69% Streptomyces sp. SCSIO 03032 PieB2 深海由来Streptomyces sp. SCSIO 03032からpiericidin A1 gene clusterを同定。 in vivo and in vitro実験で、4'-hydroxylaseとしてPieEが、4'-O-methyltransferaseとしてPieB2が検証され、これによってpiericidin A1生合成に関与するPKS後修飾段階が解明された。 3つの異なる株由来のpiericidin A1 gene clustersにはそれぞれ、methyltransferaseをコードする遺伝子が2つずつある(pieB1, pieB2)。 pieB1不活化株ではpiericidin A1に関連する化合物を検出しない。 pieB2不活化株では化合物 4 (4'-O-demethyl-piericidin A1)を産生した。 pieB1 and pieB2をクローニングして可溶性タンパクとして精製し、in vitro assayに使用した。 PieB2はSAM存在下で化合物 4をpiericidin A1へと変換したが、PieB1ではできなかった。よって、PieB2がpiericidin A1生合成を仕立てる特異的な4'-O-methyltransferaseであると確認された。 PieB1のin vitro assayは推定基質を欠くためにできていないが、pieB1不活化株ではpiericidin A1産生がなくなることから、PieB1はその生合成に関与し、おそらく5'-O-methyl基形成を担う。
- pieE (Pier_00120, HQ840721 47657-49420, +): putative hydroxylase. C-4'; 3.1 modification hydroxylation

PKS Type: TypeI modular
Starter Unit: acetyl-CoA
Chain Length: 9
Sugar Unit: none
Classification: alpha-pyridone antibiotics
Activity: Antibacterial, Antifungal, Antitumor
Composition: A1: C25H37NO4, Piericidin

References
Elucidation of Piericidin A1 biosynthetic locus revealed a thioesterase-dependent mechanism of alpha-pyridone ring formation. Liu Q, Yao F, Chooi YH, Kang Q, Xu W, Li Y, Shao Y, Shi Y, Deng Z, Tang Y, You D. Chem Biol. 19 (2012) 243-53, PMID 22365607
The unique chemistry and biology of the piericidins. Zhou X, Fenical W. J Antibiot (Tokyo). 69 (2016) 582-93, PMID 27301663